A KEGG ortholog group

[Reactions catalysed]
Nicotinate D-ribonucleotide + Diphosphate + CO2 <=> Quinolinate + 5-Phospho-alpha-D-ribose 1-diphosphate (R03348)

[Pathways]
Nicotinate and nicotinamide metabolism (map00760)
Metabolic pathways (map01100)
Biosynthesis of cofactors (map01240)

[Modules]
NAD biosynthesis, aspartate => quinolinate => NAD (M00115)
NAD biosynthesis, tryptophan => quinolinate => NAD (M00912)

[Functional classification]
Enzymes > 2. Transferases > 2.4  Glycosyltransferases > 2.4.2  Pentosyltransferases > 2.4.2.19  nicotinate-nucleotide diphosphorylase (carboxylating)

Name of this ortholog: nicotinate-nucleotide pyrophosphorylase (carboxylating)
KEGG ortholog K00767
Symbol: nadC, QPRT
EC: 2.4.2.19

[Genes in model organisms]
Homo sapiens (human): QPRT
Mus musculus (house mouse): Qprt
Saccharomyces cerevisiae (budding yeast): BNA6
Arabidopsis thaliana (thale cress): QPT
Escherichia coli K-12 MG1655: nadC
Bacillus subtilis subsp. subtilis 168: nadC
Rattus norvegicus (rat): Qprt
Oryza sativa japonica (Japanese rice): OsJ_30273
Mycobacterium tuberculosis H37Rv: nadC
Pseudomonas aeruginosa PAO1: nadC
Synechocystis sp. PCC 6803: nadC

[Cross-references]
COG: COG0157
GO: 0004514

[References]
Katoh A et al. Early steps in the biosynthesis of NAD in Arabidopsis start with aspartate and occur in the plastid. Plant Physiol 141:851-7 (2006) doi:10.1104/pp.106.081091
